Organism: Homo sapiens

Regulation collected from pathway and interaction resources:
- AR (Androgen receptor) regulates transcription of [this gene product] [HTRIdb; PMID 20610535]

Target: CRYGN
Identifier: Q8WXF5
Protein name: Gamma-crystallin N